cafenstrole
Mus musculus, Comparative Toxicogenomics Database, MeSH C444649

Interactions in context:
- cafenstrole binds to and results in increased activity of NR1I2 protein (PMID 21115097)
